Organism: Mus musculus

Ligands in cell-cell communication lists:
- Il4 (Interleukin-4): listed by Baccin 2020, CellChatDB v2, CellTalkDB, ConnectomeDB2025, Ding 2016, NicheNet v1, Skelly 2018, Yuzwa 2016; IL4 signalling; secreted signaling; KEGG: mmu04060; inferred from the human pair; Interleukin; secreted ligand; curators' verdict: not expressed; PMID 18243101, 11786020, 7918378
- Il13 (Interleukin-13): listed by Baccin 2020, CellTalkDB, ConnectomeDB2025, Ding 2016, NicheNet v1, Skelly 2018, Yuzwa 2016; inferred from the human pair; Interleukin; secreted ligand; curators' verdict: not expressed; PMID 12704343, 11709756
- Il21 (Interleukin-21): listed by LIANA mouse consensus
- Il3 (Interleukin-3): listed by CellTalkDB; PMID 23071691
- Robo2 (Roundabout homolog 2): listed by NicheNet v1; predicted
- Sdk1 (Protein sidekick-1): listed by NicheNet v1; predicted

Receptor: Il4ra